A KEGG ortholog group

Name of this ortholog: kelch-like protein 32
KEGG ortholog K10468
Symbol: KLHL32

## Genes in model organisms
Homo sapiens (human): KLHL32
Mus musculus (house mouse): Klhl32
Rattus norvegicus (rat): Klhl32
